Reaction: H(+) (MNXM1) [side 1] + ADP (MNXM40333) [side 1] + 13,31-O-Didesmethyl-tacrolimus (MNXM744402) [side 2] + phosphate (MNXM9) [side 1] = ATP (MNXM3) [side 1] + 13,31-O-Didesmethyl-tacrolimus (MNXM744402) [side 1] + H2O (WATER) [side 1]
Mass and charge balanced. Transport between compartments.
Compounds:
- H(+) (MNXM1; mnx:PROTON), H, charge 1, SMILES [H+]
- ADP (MNXM40333; chebi:456216), C10H12N5O10P2, charge -3, SMILES NC1=NC=NC2=C1N=CN2[C@@H]1O[C@H](COP(=O)([O-])OP(=O)([O-])[O-])[C@@H](O)[C@H]1O
- 13,31-O-Didesmethyl-tacrolimus (MNXM744402; biggM:1331tacr), C42H65NO12, charge 0, SMILES C=CCC1C=C(C)CC(C)CC(OC)C(O)C2CC(C)C(O)(O2)C(=O)C(=O)N2CCCCC2C(=O)OC(C(C)=CC2CCC(O)C(O)C2)C(C)C(O)CC1=O
- phosphate (MNXM9; chebi:43474), HO4P, charge -2, SMILES [H]OP(=O)([O-])[O-]
- ATP (MNXM3; chebi:30616), C10H12N5O13P3, charge -4, SMILES NC1=NC=NC2=C1N=CN2[C@@H]1O[C@H](COP(=O)([O-])OP(=O)([O-])OP(=O)([O-])[O-])[C@@H](O)[C@H]1O
- H2O (WATER; mnx:WATER), H2O, charge 0, SMILES [H]O[H]

The same reaction in each source database:
- BiGG: ADP C10H12N5O10P2 [cytosol] + H+ [cytosol] + Phosphate [cytosol] + 13,31-O-Didesmethyl-tacrolimus [extracellular] = ATP C10H12N5O13P3 [cytosol] + H2O H2O [cytosol] + 13,31-O-Didesmethyl-tacrolimus [cytosol]
- VMH: Water [cytosol] + ATP [cytosol] + 13,31-O-Didesmethyl-tacrolimus [cytosol] => h [cytosol] + ADP [cytosol] + hydrogenphosphate [cytosol] + 13,31-O-Didesmethyl-tacrolimus [extracellular]

Names: Efflux of 13,31-O-Didesmethyl-tacrolimus into bile

Source identifiers: BiGG 1331TACRteb, VMH 1331TACRteb
MetaNetX MNXR153786
